Adenylate cyclase type 8 (gene ADCY8, UniProt P40146, HMDBP14646); also called ATP pyrophosphate-lyase 8, Adenylate cyclase type VIII, Adenylyl cyclase 8, Ca(2+)/calmodulin-activated adenylyl cyclase

Organism: Rattus norvegicus
EC: 4.6.1.1
Specific function: Catalyzes the formation of cAMP in response to calcium entry leadings to cAMP signaling activation that affect processes suche as synaptic plasticity and insulin secretion (PubMed:8163524, PubMed:24086669, PubMed:22494970, PubMed:21046358, PubMed:13680124, PubMed:25381556). Plays a role in many brain functions, such as learning, memory, drug addiction, and anxiety modulation through regulation of synaptic plasticity by modulating long-term memory and long-term potentiation (LTP) through CREB transcription factor activity modulation (PubMed:8163524). Plays a central role in insulin secretion by controlling glucose homeostasis through glucagon-like peptide 1 and glucose signaling pathway and maintains insulin secretion through calcium-dependent PKA activation leading to vesicle pool replenishment (PubMed:21046358, PubMed:13680124, PubMed:25381556). Also, allows PTGER3 to induce potentiation of PTGER4-mediated PLA2 secretion by switching from a negative to a positive regulation, during the IL1B induced-dedifferentiation of smooth muscle cells (PubMed:16741924).
Domains: DUF1053 (PF06327), Guanylate_cyc (PF00211), AC_N (PF16214)

Reactions:
reaction R00089 (experimental data)
reaction R00434 (experimental data)

Pathways:
Adrenergic signaling in cardiomyocytes (map04261); Aldosterone synthesis and secretion (map04925); Apelin signaling pathway (map04371); Bile secretion (map04976); Calcium signaling pathway (map04020); cAMP signaling pathway (map04024); cGMP-PKG signaling pathway (map04022); Chemical carcinogenesis - receptor activation (map05207); Chemokine signaling pathway (map04062); Cholinergic synapse (map04725); Circadian entrainment (map04713); Cortisol synthesis and secretion (map04927); Cushing syndrome (map04934); Dilated cardiomyopathy (map05414); Endocrine resistance (map01522); Estrogen signaling pathway (map04915); GABAergic synapse (map04727); Gap junction (map04540); Gastric acid secretion (map04971); Glutamatergic synapse (map04724); GnRH signaling pathway (map04912); Growth hormone synthesis, secretion and action (map04935); Human cytomegalovirus infection (map05163); Human T-cell leukemia virus 1 infection (map05166); Inflammatory mediator regulation of TRP channels (map04750); Insulin secretion (map04911); Long-term potentiation (map04720); Longevity regulating pathway (map04211); Longevity regulating pathway - multiple species (map04213); Melanogenesis (map04916); Morphine addiction (map05032); Oocyte meiosis (map04114); Ovarian steroidogenesis (map04913); Oxytocin signaling pathway (map04921); Pancreatic secretion (map04972); Parathyroid hormone synthesis, secretion and action (map04928); Phospholipase D signaling pathway (map04072); Platelet activation (map04611); Progesterone-mediated oocyte maturation (map04914); Purine metabolism (map00230); Rap1 signaling pathway (map04015); Regulation of lipolysis in adipocytes (map04923); Relaxin signaling pathway (map04926); Retrograde endocannabinoid signaling (map04723); Salivary secretion (map04970); Taste transduction (map04742); Thermogenesis (map04714); Thyroid hormone synthesis (map04918); Vascular smooth muscle contraction (map04270)

Gene Ontology:
Biological process: positive regulation of long-term synaptic potentiation; protein homooligomerization; memory; cytosolic calcium ion homeostasis; protein oligomerization; positive regulation of synaptic plasticity; positive regulation of insulin secretion involved in cellular response to glucose stimulus; regulation of synaptic transmission; elevation of cytosolic calcium ion concentration; positive regulation of long-term synaptic depression; neuroinflammatory response; opioid receptor signaling pathway; cAMP biosynthetic process; cellular response to forskolin; cellular response to morphine; glucose mediated signaling pathway; positive regulation of CREB transcription factor activity; regulation of cellular response to stress; locomotory behavior; cAMP-mediated signaling; glucose homeostasis; cellular response to calcium ion; activation of protein kinase A activity; adenylate cyclase-activating G-protein coupled receptor signaling pathway; cellular response to glucagon stimulus; long-term memory; response to organic cyclic compound; cellular response to glucose stimulus
Cellular component: axon; integral to plasma membrane; clathrin-coated vesicle membrane; Schaffer collateral - CA1 synapse; neuronal cell body membrane; membrane; integral component of presynaptic membrane; hippocampal mossy fiber to CA3 synapse; plasma membrane raft; membrane raft; dendrite; plasma membrane; glutamatergic synapse; presynaptic active zone; excitatory synapse; apical plasma membrane; coated pit; postsynaptic density; caveola; basolateral plasma membrane
Molecular function: metal ion binding; actin binding; ATP binding; protein heterodimerization activity; protein homodimerization activity; phosphatase binding; adenylate cyclase activity; calmodulin binding; protein N-terminus binding; protein dimerization activity; calcium- and calmodulin-responsive adenylate cyclase activity; protein phosphatase 2A binding; protein C-terminus binding

References:
PMID 22673903, PMID 8163524, PMID 8557635, PMID 11856299, PMID 13680124, PMID 16186630, PMID 16741924, PMID 16258073, PMID 19158400, PMID 19305019, PMID 19171672, PMID 20410303, PMID 21771783, PMID 22399809, PMID 22976297, PMID 22494970, PMID 24086669, PMID 25381556